EC 3.1.2.6: hydroxyacylglutathione hydrolase (BRENDA) (part 5 of 5)

Protein in Neisseria meningitidis: gene gloB [Kizil 2000]
Natural substrates and products in Neisseria meningitidis: S-(2-hydroxyacyl)glutathione + H2O -> glutathione + a 2-hydroxycarboxylate anion (the enzyme is involved in the detoxification process converting reactive dicarbonyl compounds such as methylglyoxal to less reactive hydroxyl acids) [Kizil 2000]
Substrates and products in Neisseria meningitidis: S-(2-hydroxyacyl)glutathione + H2O -> glutathione + a 2-hydroxycarboxylate anion [Kizil 2000]
Names used in Neisseria meningitidis: acetoacetylglutathione hydrolase [Kizil 2000]; Germ cell specific protein [Kizil 2000]; GLO II [Kizil 2000]; glyoxalase II [Kizil 2000]; hydrolase, acetoacetylglutathione [Kizil 2000]; hydrolase, hydroxyacylglutathione [Kizil 2000]; Round spermatid protein RSP29 [Kizil 2000]; S-2-hydroxylacylglutathione hydrolase [Kizil 2000]

Protein in Glycine max: soybean [Yadav 2008]
Natural substrates and products in Glycine max: the glyoxalase system is an ubiquitous pathway for the detoxification of highly reactive ketoaldehydes [Yadav 2008]; S-D-lactoylglutathione + H2O -> D-lactate + glutathione (second step in the glyoxalase system) [Yadav 2008]
Metals and ions in Glycine max: Zn2+ (binding affinity) [Yadav 2008]
Activators (+) in Glycine max: auxin (enhances activity of both gly I and II) [Yadav 2008]
Localisation in Glycine max: cytosol [Yadav 2008]; membrane (associated) [Yadav 2008]; mitochondrion [Yadav 2008]
pI in Glycine max: acidic pI of plant gly II ranges from 4.5-6.2 [Yadav 2008]
Names used in Glycine max: glyoxalase II [Yadav 2008]; hydroxyacylglutathione hydrolase [Yadav 2008]

Protein in Solanum tuberosum: studied in [Yadav 2008]
Natural substrates and products in Solanum tuberosum: the glyoxalase system is an ubiquitous pathway for the detoxification of highly reactive ketoaldehydes [Yadav 2008]; S-D-lactoylglutathione + H2O -> D-lactate + glutathione (second step in the glyoxalase system) [Yadav 2008]
Metals and ions in Solanum tuberosum: Zn2+ (binding affinity) [Yadav 2008]
Localisation in Solanum tuberosum: cytosol [Yadav 2008]; membrane (associated) [Yadav 2008]; mitochondrion [Yadav 2008]
pI in Solanum tuberosum: acidic pI of plant gly II ranges from 4.5-6.2 [Yadav 2008]
Names used in Solanum tuberosum: glyoxalase II [Yadav 2008]; hydroxyacylglutathione hydrolase [Yadav 2008]

Protein in Spinacia oleracea: studied in [Talesa 1990c]
Substrates and products in Spinacia oleracea: lactoylglutathione + H2O -> D-lactate + glutathione [Talesa 1990c]; S-acetoacetylglutathione + H2O -> acetoacetate + glutathione [Talesa 1990c]; S-succinylglutathione + H2O -> succinate + glutathione [Talesa 1990c]
Specific activity in Spinacia oleracea: 4 µmol/min/mg (mitochondrial enzyme) [Talesa 1990c]; 24.3 µmol/min/mg (cytosolic enzyme) [Talesa 1990c]
Localisation in Spinacia oleracea: cytosol [Talesa 1990c]; mitochondrion [Talesa 1990c]
Source tissue in Spinacia oleracea: leaf [Talesa 1990c]

Protein in Brassica juncea: GLXII (Q84XQ5) (upregulated by NaCl, Zn, and ABA) [Saxena 2005]
Substrates and products in Brassica juncea: S-lactoylglutathione + H2O -> D-lactate + glutathione [Saxena 2005]
KM in Brassica juncea: 0.12 mM for S-Lactoylglutathione (pH 7.0) [Saxena 2005]
Localisation in Brassica juncea: mitochondrion [Saxena 2005]
Subunits in Brassica juncea: x * 36520, calculated [Saxena 2005]
Molecular weight in Brassica juncea: 36520 Da (x * 36520, calculated) [Saxena 2005]
pH optimum in Brassica juncea: 7 (recombinant protein) [Saxena 2005]
pH range in Brassica juncea: 6-8.5 [Saxena 2005]
Purification in Brassica juncea: recombinant protein, fusion protein with maltose binding protein [Saxena 2005]

Protein in Leishmania donovani: Q5I5K8 [Padmanabhan 2006]
Substrates and products in Leishmania donovani: lactoylglutathione + H2O -> D-lactate + glutathione (little activity with this substrate) [Padmanabhan 2006]; mono-(lactoyl)trypanothione + H2O -> D-lactate + trypanothione [Padmanabhan 2006]
KM in Leishmania donovani: 0.039 mM for mono-(lactoyl)trypanothione (pH 7.2, 25°C) [Padmanabhan 2006]
Subunits in Leishmania donovani: dimer (2 * 32500, calculated, 2 * 23000, SDS-PAGE) [Padmanabhan 2006]
Molecular weight in Leishmania donovani: 23000 Da (2 * 32500, calculated, 2 * 23000, SDS-PAGE) [Padmanabhan 2006]; 32500 Da (2 * 32500, calculated, 2 * 23000, SDS-PAGE) [Padmanabhan 2006]; 46000 Da (SDS-PAGE of enzyme after cross-linking with glutaraldehyde) [Padmanabhan 2006]
pI in Leishmania donovani: 6 (calculated) [Padmanabhan 2006]

Protein in Triticum aestivum: studied in [Hasanuzzaman 2017]
Natural substrates and products in Triticum aestivum: S-(2-hydroxyacyl)glutathione + H2O -> glutathione + a 2-hydroxycarboxylate [Hasanuzzaman 2017]
Substrates and products in Triticum aestivum: S-D-lactoylglutathione + H2O -> D-lactate + glutathione [Hasanuzzaman 2017]
Inhibitors (-) in Triticum aestivum: Na2HAsO4 (0.5 mM arsenic decreases the enzyme activity by 29%) [Hasanuzzaman 2017]
Source tissue in Triticum aestivum: seedling [Hasanuzzaman 2017]
Names used in Triticum aestivum: Gly II [Hasanuzzaman 2017]; glyoxalase II [Hasanuzzaman 2017]

Protein in Vigna radiata: studied in [Hasanuzzaman 2017]
Natural substrates and products in Vigna radiata: S-(2-hydroxyacyl)glutathione + H2O -> glutathione + a 2-hydroxycarboxylate [Hasanuzzaman 2017]
Substrates and products in Vigna radiata: S-D-lactoylglutathione + H2O -> D-lactate + glutathione [Hasanuzzaman 2017]
Expression in Vigna radiata: down-regulated (increased salinity (25% (w/v) PEG-6000 for 24 or 48 h), 1.5 mM CdCl2 stress for 48 h or heat treatment at 40°C for 2 days decrease the enzyme activity) [Hasanuzzaman 2017]
Source tissue in Vigna radiata: seedling [Hasanuzzaman 2017]
Names used in Vigna radiata: Gly II [Hasanuzzaman 2017]; glyoxalase II [Hasanuzzaman 2017]

Protein in Sorghum bicolor: cultivar R3 [Assem 2017]
Natural substrates and products in Sorghum bicolor: S-(2-hydroxyacyl)glutathione + H2O -> glutathione + a 2-hydroxycarboxylate [Assem 2017]
Function in Sorghum bicolor: physiological function (enzyme overexpression leads to tolerance of transgenic yeast to salt stress) [Assem 2017]
Cloning in Sorghum bicolor: expressed in Saccharomyces cerevisiae InvSc1 cells [Assem 2017]
Names used in Sorghum bicolor: Gly II [Assem 2017]; glyoxalase II [Assem 2017]

Protein in Anadara inaequivalvis: studied in [Antognelli 2006a]
Source tissue in Anadara inaequivalvis: digestive gland [Antognelli 2006a]; foot (activity decreases after a two-week exposure to a sublethal concentration (1.6 mM) of Cu2+ compared to untreated control specimens in marine water) [Antognelli 2006a]; gill (activity is unchanged after a two-week exposure to a sublethal concentration (1.6 mM) of Cu2+ compared to untreated control specimens in marine water) [Antognelli 2006a]
Names used in Anadara inaequivalvis: glyoxalase II [Antognelli 2006a]

Protein in Triticum sp.: studied in [Hasanuzzaman 2011b]
Expression in Triticum sp.: down-regulated (activity decreases upon the imposition of salt stress, especially at 300 mM NaCl) [Hasanuzzaman 2011b]
Source tissue in Triticum sp.: seedling [Hasanuzzaman 2011b]
Names used in Triticum sp.: glyoxylase II [Hasanuzzaman 2011b]

Protein in Amphioctopus fangsiao: studied in [Fujisawa 2005]
Source tissue in Amphioctopus fangsiao: mantle (increase of enzyme activity upon starvation, and decrease of level of D-lactate and related metabolites) [Fujisawa 2005]; tentacle (increase of enzyme activity upon starvation, and decrease of level of D-lactate and related metabolites) [Fujisawa 2005]

Protein in Mesocricetus auratus: studied in [vander Jagt 1989]
Source tissue in Mesocricetus auratus: hepatoma cell (Kirkman-Robbins hepatoma) [vander Jagt 1989]

Protein in Salmonella enterica subsp. enterica serovar Typhimurium 14028s: studied in [Campos-Bermudez 2010]
Substrates and products in Salmonella enterica subsp. enterica serovar Typhimurium 14028s: S-D-lactoylglutathione + H2O -> D-lactate + glutathione [Campos-Bermudez 2010]

Protein in Rattus norvegicus Wistar: Wistar [Principato 1987]

References:
[vander Jagt 1989] vander Jagt, D.L. The glyoxalase system (1989), Coenzymes and cofactors, Glutathione, Chem. Biochem. Med. Aspects Pt. A (Dolphin D, Poulson R, Avromonic O, eds. ) John Wiley & Sons, New York, 3, 597-641.
[Principato 1987] Principato, G.B.; Rosi, G.; Talesa, V.; Giovannini, E.; Uotila, L. Purification and characterization of two forms of glyoxalase II from the liver and brain of Wistar rats (1987), Biochim. Biophys. Acta, 911, 349-355.
[Talesa 1990c] Talesa, V.; Rosi, G.; Contenti, S.; Mangiabene, S.; Lupatelli, M.; Norton, S.J.; Giovannini, E.; Principato, G.B. Presence of glyoxalase II in mitochondria from spinach leaves: comparison with the enzyme from cytosol (1990), Biochem. Int., 22, 1115-1120.
[Kizil 2000] Kizil, G.; Wilks, K.; Wells, D.; Ala'Aldeen, D.A. Detection and characterisation of the genes encoding glyoxalase I and II from Neisseria meningitidis (2000), J. Med. Microbiol., 49, 669-673.
[Saxena 2005] Saxena, M.; Bisht, R.; Roy, S.D.; Sopory, S.K.; Bhalla-Sarin, N. Cloning and characterization of a mitochondrial glyoxalase II from Brassica juncea that is upregulated by NaCl, Zn, and ABA (2005), Biochem. Biophys. Res. Commun., 336, 813-819.
[Padmanabhan 2006] Padmanabhan, P.K.; Mukherjee, A.; Madhubala, R. Characterization of the gene encoding glyoxalase II from Leishmania donovani: A potential target for anti-parasite drugs (2006), Biochem. J., 393, 227-234.
[Fujisawa 2005] Fujisawa, T.; Akagi, S.; Kawase, M.; Yamamoto, M.; Ohmori, S. D-lactate metabolism in starved Octopus ocellatus (2005), J. Exp. Zool. A, 303A, 489-496.
[Antognelli 2006a] Antognelli, C.; Baldracchini, F.; Frosini, R.; Piazzoli, A.; Talesa, V.; Giovannini, E. Effects of exposure to sublethal copper concentration on glyoxalase system enzymes in specimens of Scapharca inaequivalvis (2006), Biochem. Syst. Ecol., 34, 275-281.
[Yadav 2008] Yadav, S.K.; Singla-Pareek, S.L.; Sopory, S.K. An overview on the role of methylglyoxal and glyoxalases in plants (2008), Drug Metabol. Drug Interact., 23, 51-68.
[Campos-Bermudez 2010] Campos-Bermudez, V.A.; Moran-Barrio, J.; Costa-Filho, A.J.; Vila, A.J. Metal-dependent inhibition of glyoxalase II: A possible mechanism to regulate the enzyme activity (2010), J. Inorg. Biochem., 104, 726-731.
[Hasanuzzaman 2011b] Hasanuzzaman, M.; Hossain, M.; Fujita, M. Nitric oxide modulates antioxidant defense and the methylglyoxal detoxification system and reduces salinity-induced damage of wheat seedlings (2011), Plant Biotechnol. Rep., 5, 353-365.
[Assem 2017] Assem, S.; Hussein, E.; El-Assal, S.; Basry, M. Isolation of glyoxalase II (gly II) and salt overly sensitive (SOS2) alleles from Egyptian sorghum and enhancing salt stress tolerance in yeast (2017), Biosci. Res., 14, 498-503 .
[Hasanuzzaman 2017] Hasanuzzaman, M.; Nahar, K.; Hossain, M.S.; Mahmud, J.A.; Rahman, A.; Inafuku, M.; Oku, H.; Fujita, M. Coordinated actions of glyoxalase and antioxidant defense systems in conferring abiotic stress tolerance in plants (2017), Int. J. Mol. Sci., 18, E200 .